MNXR180552: JM_Cre_615

Reaction: pyruvate (MNXM23) [side 1] + Mitochindrial Hydroxide (MNXM531953) [side 2] = pyruvate (MNXM23) [side 2] + H2O (WATER) [side 1]
Not balanced or not checked. Transport between compartments.
Compounds:
- pyruvate (MNXM23; chebi:15361), C3H3O3, charge -1, SMILES CC(=O)C(=O)[O-]
- Mitochindrial Hydroxide (MNXM531953; seedM:cpd30000)
- H2O (WATER; mnx:WATER), H2O, charge 0, SMILES [H]O[H]

The same reaction in each source database:
- ModelSEED rxn34094 (JM_Cre_615): Pyruvate [inside] + Mitochindrial Hydroxide [outside] = H2O [inside] + Pyruvate [outside]
